Pathway figure: KEGG signaling pathway analysis of up-DEGs and down-DEGs in AD
Paper: Identification of Pivotal ceRNA Networks Associated with Stanford-A Aortic Dissection via Integrated Bioinformatics Analysis. Yuyuan Hu, et al. Int J Gen Med. 2025;18(NA). PMC11927577, F3
Text mining of the figure suggests these Homo sapiens genes: CTSL, GM2A, DNM2, PIDD1, NCKAP1, CTSS, CTSH, MAP2K2, CYTH1, FLNB

Caption: KEGG signaling pathway analysis of up-DEGs and down-DEGs in AD. (A) The top 5 signaling pathway analysis of up-regulated genes by KEGG. (B) The top 5 signaling pathway analysis of down-regulated genes by KEGG analysis. Gradual color means P value and the size means gene number. (C) Genes enriched in apoptosis and lysosomal pathways. Red lines indicated apoptosis pathway, blue lines indicated lysosome pathway. (D) Genes enriched in salmonella infection pathways
